Relations of Homo sapiens SNORD23 in Comparative Toxicogenomics Database, through Pathway Commons

SNORD23 is affected by dicrotophos [PMID 28302478]; valproic acid [PMID 29154799].